Lopinavir
Macaca mulatta, Comparative Toxicogenomics Database, MeSH D061466

Effects on cell and tissue processes:
- Lopinavir results in decreased viral life cycle, in Kidney, Cell Line (PMID 15288617)
